MNXR192045: UHGADA HP

Reaction: UDP-3-O-(3-hydroxypalmetoyl)-N-acetylglucosamine + H2O = UDP-3-O(3-hydroxypalmetoyl)-D-glucosamine + acetate
Not balanced or not checked.
Compounds:
- UDP-3-O-(3-hydroxypalmetoyl)-N-acetylglucosamine (MNXM1107762; biggM:u3aga_HP)
- H2O (WATER; mnx:WATER), H2O, charge 0, SMILES [H]O[H]
- UDP-3-O(3-hydroxypalmetoyl)-D-glucosamine (MNXM1364404; biggM:u3hga_HP)
- acetate (MNXM26; chebi:30089), C2H3O2, charge -1, SMILES CC(=O)[O-]

The same reaction in each source database:
- BiGG UHGADA_HP (UHGADA HP): Acetate + UDP-3-O(3-hydroxypalmetoyl)-D-glucosamine = H2O H2O + UDP-3-O-(3-hydroxypalmetoyl)-N-acetylglucosamine
